Coenzyme A biosynthesis in Ruegeria pomeroyi (strain ATCC 700808 / DSM 15171 / DSS-3) (Silicibacter pomeroyi)

Class: Cofactor biosynthesis

Sub-pathway: CoA from (R)-pantothenate
Step 1 of 5: Type III pantothenate kinase, gene coaX (SPO2761), UniProt Q5LPT8, EC 2.7.1.33
  (R)-pantothenate + ATP = (R)-4'-phosphopantothenate + ADP + H(+) [RHEA:16373]
  Cofactors: NH4(+), K(+)
  Location: Cytoplasm
  Function: Catalyzes the phosphorylation of pantothenate (Pan), the first step in CoA biosynthesis.
  Evidence for the pathway: by sequence model
Step 4 of 5: Phosphopantetheine adenylyltransferase, gene coaD (SPO2200), UniProt Q5LRC9, EC 2.7.7.3
  (R)-4'-phosphopantetheine + ATP + H(+) = 3'-dephospho-CoA + diphosphate [RHEA:19801]
  Cofactors: Mg(2+)
  Location: Cytoplasm
  Function: Reversibly transfers an adenylyl group from ATP to 4'-phosphopantetheine, yielding dephospho-CoA (dPCoA) and pyrophosphate.
  Evidence for the pathway: by sequence model
Step 5 of 5: Dephospho-CoA kinase, gene coaE (SPO3890), UniProt Q5LLN2, EC 2.7.1.24
  3'-dephospho-CoA + ATP = ADP + CoA + H(+) [RHEA:18245]
  Location: Cytoplasm
  Evidence for the pathway: by sequence model
